# MurR regulon

Organism: Lactococcus lactis subsp. lactis Il1403
Source: RegPrecise 3
Regulator type: Transcription factor
Regulation mode: repressor
Size: 5 genes in 1 operons
Method: comparative genomics reconstruction; positions are relative to the first gene's start codon

Regulated operons:
Operon murX-murQ-murP-murP-murR
  Sites: CAATGAAATAATATTTCAAAA at -112 (score 6.4); ACTTGAAATAATAATTCTTTT at -71 (score 6.8)
  murX (L143292): Predicted outer membrane protein
  murQ (L144334): N-acetylmuramic acid 6-phosphate etherase (EC 4.2.-.-)
  murP (L145238): MurNAc-specific PTS system, EIIBC component
  murP (L146642): MurNAc-specific PTS system, EIIBC component
  murR (L147291): N-acetylmuramate utilization transcriptional regulator MurR, RpiR family

Biological process: N-acetylmuramate utilization
Effector: N-acetylmuramate-6-phosphate
Regulator family: RpiR
Regulator locus tag: L147291
Regulog: MurR - Streptococcaceae
